# FKBP-type 16 kDa peptidyl-prolyl cis-trans isomerase (fkpB, b0028, UniProt P0AEM0); also called PPIase, Rotamase

Organism: Escherichia coli K-12 MG1655
EC: 5.2.1.8
General function: Posttranslational modification, protein turnover, chaperones
Specific function: PPIases accelerate the folding of proteins. Substrate specificity investigated with 'Suc-Ala-Xaa-Pro-Phe-4-nitroanilide' where Xaa is the amino acid tested, was found to be Phe > Leu >> Ile > Lys = Ala > Trp > His >> Gln

## Reactions
Peptidylproline (omega = 180) <=> Peptidylproline (omega = 0)

## Gene Ontology
Process: cellular protein metabolic process; macromolecule metabolic process; metabolic process; protein folding; protein metabolic process

## References
PMID 9278503, PMID 2011499, PMID 16738553, PMID 9188461, PMID 1630901